ATP5A1: innate immunity interactions
Curated in InnateDB. Organism: Homo sapiens.

- ADRB2 physically associates with ATP5A1 (physical association). affinity chromatography technology, epithelial cell, embryonic kidney cell line, PMID 23798571
- CDK2 physically associates with ATP5A1 (physical association). coimmunoprecipitation, embryonic stem cell line, PMID 21319273